Impaired,anterior-posterior axis development
Key event 1667, AOP-Wiki

Level of organisation: Individual
Upstream events: Induced, dysfunction of microcirculation

Part of:
- Inhibition of Cystathionine Beta synthase leading to impaired the early development of anterior-posterior axis (AOP 301, as adverse outcome)